Organism: Homo sapiens
Source: HPA subcellular, additional location

Members (3):
1. LHX1, SMIM13, TENT4A

Category: Golgi apparatus;Nuclear membrane